Proposed model for the signal transduction pathways involved in TGFB1-mediated fibroblast-myofibroblast differentiation
Aging Fibroblasts Resist Phenotypic Maturation Because of Impaired Hyaluronan-Dependent CD44/Epidermal Growth Factor Receptor Signaling. Russell M.L. Simpson, et al. Am J Pathol. 2010 Mar;176(3):1215-1228. PMC2832144, F11

Proposed model for the signal transduction pathways involved in TGFβ1-mediated fibroblast-myofibroblast differentiation. In young dermal fibroblasts TGF-β1-dependent phenotypic activation uses two distinct but cooperating pathways that involve TGF-β receptor (TGF-βR)/Smad2 activation and EGF-mediated EGF-R/ERK1/2 signaling, and the latter is compromised with in vitro aging. We propose that induction of HAS2-dependent HA is mediated through EGF-R via EGF and subsequent binding of HA to CD44 facilitates its association with the EGF-R. This association triggers phosphorylation of the p42/p44 MAPKs, ERK1 and ERK2, necessary for promoting cellular differentiation. Various aspects of this signaling cascade (underlined and highlighted in italic text) are impaired with in vitro aging. This impairment includes decreased expression of EGF-R, suppression of TGF-β1-dependent EGF synthesis, and a resultant failure of induction of HAS2-dependent HA. We propose that deficient HA-CD44 interaction leads to loss of CD44-EGFR colocalization and subsequent downstream ERK signaling. Collectively, age-related defects in this pathway confer resistance to cellular differentiation, and this may play an important role in age-related impaired wound healing.

Possible Homo sapiens genes, matched automatically to the figure's text: EGF, EGFR, HAS2, CD44, SMAD4, SMAD2
